Participants:
- (2E,6E)-farnesyl diphosphate [2-trans,6-trans-farnesyl diphosphate(3−)]: CHEBI:175763; formula C15H25O7P2, charge -3; SMILES CC(C)=CCC/C(C)=C/CC/C(C)=C/COP(=O)([O-])OP(=O)([O-])[O-]
- H2O [water]: CHEBI:15377; formula H2O, charge 0; SMILES O
- palustrol: CHEBI:231493; formula C15H26O, charge 0; SMILES C[C@@H]1CC[C@H]2[C@@H]([C@H]3[C@@H](C)CC[C@]31O)C2(C)C
- diphosphate [diphosphate(3−)]: CHEBI:33019; formula HO7P2, charge -3; SMILES O=P([O-])([O-])OP(=O)([O-])O
Reaction SMILES (left to right): CC(C)=CCC/C(C)=C/CC/C(C)=C/COP(=O)([O-])OP(=O)([O-])[O-].[H]O[H]>>[H][C@@]12[C@@H]3[C@H](CC[C@@H](C)[C@]1(O)CC[C@@H]2C)C3(C)C.O=P([O-])([O-])OP(=O)([O-])O
Status: approved, chemically balanced.

Enzymes curated in Swiss-Prot (1 proteins, 1 organisms):
- Cannabis sativa (Hemp) (Marijuana): TPS4FN, Allo-aromadendrene synthase TPS4FN (A0A1V0QSG6; physiological direction left-to-right; experimental; PMID:28355238)

Literature: PMID:28355238

These participants make up RHEA:80399: (2E,6E)-farnesyl diphosphate + H2O = palustrol + diphosphate
